MNXR165933: trans-2-enoyl-CoA reductase (NAD(+))

Reaction: NADH (MNXM10) + a (2E)-enoyl-CoA (MNXM1364410) = a 2,3-saturated acyl-CoA (MNXM726999) + NAD(+) (MNXM8)
Not balanced or not checked.
Compounds:
- NADH (MNXM10; chebi:57945), C21H27N7O14P2, charge -2, SMILES NC(=O)C1=CN([C@@H]2O[C@H](COP(=O)([O-])OP(=O)([O-])OC[C@H]3O[C@@H](N4C=NC5=C4N=CN=C5N)[C@H](O)[C@@H]3O)[C@@H](O)[C@H]2O)C=CC1
- a (2E)-enoyl-CoA (MNXM1364410; chebi:58856), C24H33N7O17P3S*, charge -4, SMILES [*]/C=C/C(=O)SCCNC(=O)CCNC(=O)[C@H](O)C(C)(C)COP(=O)([O-])OP(=O)([O-])OC[C@H]1O[C@@H](N2C=NC3=C2N=CN=C3N)[C@H](O)[C@@H]1OP(=O)([O-])[O-]
- a 2,3-saturated acyl-CoA (MNXM726999; chebi:65111), C24H35N7O17P3S*, charge -4, SMILES [*]CCC(=O)SCCNC(=O)CCNC(=O)[C@H](O)C(C)(C)COP(=O)([O-])OP(=O)([O-])OC[C@H]1O[C@@H](N2C=NC3=C2N=CN=C3N)[C@H](O)[C@@H]1OP(=O)([O-])[O-]
- NAD(+) (MNXM8; chebi:57540), C21H26N7O14P2, charge -1, SMILES NC(=O)C1=CC=C[N+]([C@@H]2O[C@H](COP(=O)([O-])OP(=O)([O-])OC[C@H]3O[C@@H](N4C=NC5=C4N=CN=C5N)[C@H](O)[C@@H]3O)[C@@H](O)[C@H]2O)=C1
EC numbers: 1.3.1.44 (trans-2-enoyl-CoA reductase (NAD(+)))

The same reaction in each source database:
- Rhea 18177: a 2,3-saturated acyl-CoA + NAD(+) = a (2E)-enoyl-CoA + NADH + H(+)
